# ssu72

Organism: Schizosaccharomyces pombe
Source: Gene Ontology annotations (PomBase)

Targets (2):
- stn1 (SPBC409.12c), telomere cap complex subunit Stn1: target of protein serine/threonine phosphatase activity, mutant phenotype, PMID 30796050
- rpb1 (SPBC28F2.12), DNA-directed RNA polymerase II subunit Rpb1: target of RNA polymerase II CTD heptapeptide repeat S5 phosphatase activity, direct assay, PMID 33410907

Regulator gene: SPAC3G9.04, RNA polymerase II CTD phosphatase Ssu72
